An enzyme

[Reaction]
* 2'-hydroxybiphenyl-2-sulfinate + H2O = 2-hydroxybiphenyl + sulfite

[Reactions in KEGG]
* 2'-Hydroxybiphenyl-2-sulfinate + H2O <=> 2-Hydroxybiphenyl + Sulfite (R07311)

[Substrates]
* 2'-hydroxybiphenyl-2-sulfinate; H2O

[Products]
* 2-hydroxybiphenyl; sulfite

The enzyme described above: 2'-hydroxybiphenyl-2-sulfinate desulfinase
EC 3.13.1.3
Class: Hydrolases > Acting on carbon-sulfur bonds > Acting on carbon-sulfur bonds
Systematic name: 2'-hydroxybiphenyl-2-sulfinate sulfohydrolase
Also called: gene dszB-encoded hydrolase; 2-(2-hydroxyphenyl) benzenesulfinate:H2O hydrolase; DszB; HBPSi desulfinase; 2-(2-hydroxyphenyl) benzenesulfinate sulfohydrolase; HPBS desulfinase; 2-(2-hydroxyphenyl)benzenesulfinate hydrolase; 2-(2'-hydroxyphenyl)benzenesulfinate desulfinase; 2-(2-hydroxyphenyl)benzenesulfinate desulfinase

[Comment]
* The enzyme from Rhodococcus sp. strain IGTS8 is encoded by the plasmid-encoded dibenzothiophene-desulfurization (dsz) operon. The enzyme has a narrow substrate specificity with biphenyl-2-sulfinate being the only other substrate known to date [2].

[Orthologs]
* 2'-hydroxybiphenyl-2-sulfinate desulfinase (dszB, K05977)

[History]
* EC 3.13.1.3 created 2000 as EC 3.1.2.24, transferred 2005 to EC 3.13.1.3

[References]
* Oldfield C et al. Elucidation of the metabolic pathway for dibenzothiophene desulphurization by Rhodococcus sp. strain IGTS8 (ATCC 53968). Microbiology 143 ( Pt 9):2961-73 (1997) PMID:9308179
* Nakayama N et al. A novel enzyme, 2'-hydroxybiphenyl-2-sulfinate desulfinase (DszB), from a dibenzothiophene-desulfurizing bacterium Rhodococcus erythropolis KA2-5-1: gene overexpression and enzyme characterization. Biochim Biophys Acta 1598:122-30 (2002) PMID:12147352
* Watkins LM et al. Purification and characterization of the aromatic desulfinase, 2-(2'-hydroxyphenyl)benzenesulfinate desulfinase. Arch Biochem Biophys 415:14-23 (2003) PMID:12801508
